L-leucine biosynthesis in Methanoregula boonei (strain DSM 21154 / JCM 14090 / 6A8)

Class: Amino-acid biosynthesis

Sub-pathway: L-leucine from 3-methyl-2-oxobutanoate
Step 2 of 4: 3-isopropylmalate dehydratase large subunit, gene leuC (Mboo_2075), UniProt A7IA28, EC 4.2.1.33
  (2R,3S)-3-isopropylmalate = (2S)-2-isopropylmalate [RHEA:32287]
  Cofactors: [4Fe-4S] cluster
  Function: Catalyzes the isomerization between 2-isopropylmalate and 3-isopropylmalate, via the formation of 2-isopropylmaleate.
  Evidence for the pathway: by sequence model
